Organism: Prochlorococcus marinus (strain MIT 9215)

Member: tRNA (guanine-N(7)-)-methyltransferase, gene trmB (P9215_02631), UniProt A8G2P9, EC 2.1.1.33
  guanosine(46) in tRNA + S-adenosyl-L-methionine = N(7)-methylguanosine(46) in tRNA + S-adenosyl-L-homocysteine [RHEA:42708]
  Function: Catalyzes the formation of N(7)-methylguanine at position 46 (m7G46) in tRNA.
  Evidence for the pathway: by sequence model

Pathway: N(7)-methylguanine-tRNA biosynthesis (trna modification) in Prochlorococcus marinus (strain MIT 9215).
